Automatic matches of the figure's words to Homo sapiens gene names (unchecked): IL1B, ATG5, ATG12
Automatic matches of the figure's words to Mus musculus gene names (unchecked): Atg5, Atg12, Ifna

Caption: Role of autophagy during innate immunity. “Xenophagy” eliminates intracellular microbes. Autophagy limits inflammatory cytokine production by ensuring removal of dysfunctional organelles, including mitochondria. Accumulation of damaged mitochondria results in increased reactive oxygen species (ROS) and the escape of mitochondrial DNA into the cytosol. These are triggers of the inflammasome and interleukin-1β (IL-1β) production. Inflammasomes are targeted for degradation by autophagy. Proteins in the autophagy machinery bind to and inhibit signaling of key proteins in the type I interferon pathway, retinoic acid inducible gene-I (RIG-I) and the signaling molecule IFNβ promoter stimulator-1 (IPS-1).
Paper: Autophagy and Mechanisms of Effective Immunity. Justine D. Mintern, et al. Front Immunol. 2012;3:60. PMC3342370, F1
Pathway figure: Role of autophagy during innate immunity
